Curated chemical-gene interactions, Comparative Toxicogenomics Database (part 8 of 16)
Organism: Mus musculus

- [2,4,4'-trichlorobiphenyl co-treated with the compound co-treated with 2,4,5,2',5'-pentachlorobiphenyl co-treated with 2,2',3',4,4',5-hexachlorobiphenyl co-treated with 2,4,5,2',4',5'-hexachlorobiphenyl co-treated with PCB 180] results in increased expression of KIF18A mRNA (PMID 25510870)
- [2,4,4'-trichlorobiphenyl co-treated with the compound co-treated with 2,4,5,2',5'-pentachlorobiphenyl co-treated with 2,2',3',4,4',5-hexachlorobiphenyl co-treated with 2,4,5,2',4',5'-hexachlorobiphenyl co-treated with PCB 180] results in increased expression of KIF18B mRNA (PMID 25510870)
- [2,4,4'-trichlorobiphenyl co-treated with the compound co-treated with 2,4,5,2',5'-pentachlorobiphenyl co-treated with 2,2',3',4,4',5-hexachlorobiphenyl co-treated with 2,4,5,2',4',5'-hexachlorobiphenyl co-treated with PCB 180] results in increased expression of KIF1B mRNA (PMID 25510870)
- [2,4,4'-trichlorobiphenyl co-treated with the compound co-treated with 2,4,5,2',5'-pentachlorobiphenyl co-treated with 2,2',3',4,4',5-hexachlorobiphenyl co-treated with 2,4,5,2',4',5'-hexachlorobiphenyl co-treated with PCB 180] results in increased expression of KIF20A mRNA (PMID 25510870)
- [2,4,4'-trichlorobiphenyl co-treated with the compound co-treated with 2,4,5,2',5'-pentachlorobiphenyl co-treated with 2,2',3',4,4',5-hexachlorobiphenyl co-treated with 2,4,5,2',4',5'-hexachlorobiphenyl co-treated with PCB 180] results in increased expression of KIF20B mRNA (PMID 25510870)
- [2,4,4'-trichlorobiphenyl co-treated with the compound co-treated with 2,4,5,2',5'-pentachlorobiphenyl co-treated with 2,2',3',4,4',5-hexachlorobiphenyl co-treated with 2,4,5,2',4',5'-hexachlorobiphenyl co-treated with PCB 180] results in increased expression of KIF21B mRNA (PMID 25510870)
- [2,4,4'-trichlorobiphenyl co-treated with the compound co-treated with 2,4,5,2',5'-pentachlorobiphenyl co-treated with 2,2',3',4,4',5-hexachlorobiphenyl co-treated with 2,4,5,2',4',5'-hexachlorobiphenyl co-treated with PCB 180] results in increased expression of KIF23 mRNA (PMID 25510870)
- [2,4,4'-trichlorobiphenyl co-treated with the compound co-treated with 2,4,5,2',5'-pentachlorobiphenyl co-treated with 2,2',3',4,4',5-hexachlorobiphenyl co-treated with 2,4,5,2',4',5'-hexachlorobiphenyl co-treated with PCB 180] results in decreased expression of KIF26B mRNA (PMID 25510870)
- [2,4,4'-trichlorobiphenyl co-treated with the compound co-treated with 2,4,5,2',5'-pentachlorobiphenyl co-treated with 2,2',3',4,4',5-hexachlorobiphenyl co-treated with 2,4,5,2',4',5'-hexachlorobiphenyl co-treated with PCB 180] results in increased expression of KIF2C mRNA (PMID 25510870)
- [2,4,4'-trichlorobiphenyl co-treated with the compound co-treated with 2,4,5,2',5'-pentachlorobiphenyl co-treated with 2,2',3',4,4',5-hexachlorobiphenyl co-treated with 2,4,5,2',4',5'-hexachlorobiphenyl co-treated with PCB 180] results in increased expression of KIF4 mRNA (PMID 25510870)
- [2,4,4'-trichlorobiphenyl co-treated with the compound co-treated with 2,4,5,2',5'-pentachlorobiphenyl co-treated with 2,2',3',4,4',5-hexachlorobiphenyl co-treated with 2,4,5,2',4',5'-hexachlorobiphenyl co-treated with PCB 180] results in increased expression of KIF5A mRNA (PMID 25510870)
- [2,4,4'-trichlorobiphenyl co-treated with the compound co-treated with 2,4,5,2',5'-pentachlorobiphenyl co-treated with 2,2',3',4,4',5-hexachlorobiphenyl co-treated with 2,4,5,2',4',5'-hexachlorobiphenyl co-treated with PCB 180] results in increased expression of KIFC1 mRNA (PMID 25510870)
- [2,4,4'-trichlorobiphenyl co-treated with the compound co-treated with 2,4,5,2',5'-pentachlorobiphenyl co-treated with 2,2',3',4,4',5-hexachlorobiphenyl co-treated with 2,4,5,2',4',5'-hexachlorobiphenyl co-treated with PCB 180] results in increased expression of KIFC5B mRNA (PMID 25510870)
- [2,4,4'-trichlorobiphenyl co-treated with the compound co-treated with 2,4,5,2',5'-pentachlorobiphenyl co-treated with 2,2',3',4,4',5-hexachlorobiphenyl co-treated with 2,4,5,2',4',5'-hexachlorobiphenyl co-treated with PCB 180] results in increased expression of KIN mRNA (PMID 25510870)
- [2,4,4'-trichlorobiphenyl co-treated with the compound co-treated with 2,4,5,2',5'-pentachlorobiphenyl co-treated with 2,2',3',4,4',5-hexachlorobiphenyl co-treated with 2,4,5,2',4',5'-hexachlorobiphenyl co-treated with PCB 180] results in increased expression of KIRREL1 mRNA (PMID 25510870)
- [2,4,4'-trichlorobiphenyl co-treated with the compound co-treated with 2,4,5,2',5'-pentachlorobiphenyl co-treated with 2,2',3',4,4',5-hexachlorobiphenyl co-treated with 2,4,5,2',4',5'-hexachlorobiphenyl co-treated with PCB 180] results in decreased expression of KISS1 mRNA (PMID 25510870)
- [2,4,4'-trichlorobiphenyl co-treated with the compound co-treated with 2,4,5,2',5'-pentachlorobiphenyl co-treated with 2,2',3',4,4',5-hexachlorobiphenyl co-treated with 2,4,5,2',4',5'-hexachlorobiphenyl co-treated with PCB 180] results in increased expression of KLF11 mRNA (PMID 25510870)
- [2,4,4'-trichlorobiphenyl co-treated with the compound co-treated with 2,4,5,2',5'-pentachlorobiphenyl co-treated with 2,2',3',4,4',5-hexachlorobiphenyl co-treated with 2,4,5,2',4',5'-hexachlorobiphenyl co-treated with PCB 180] results in increased expression of KLF12 mRNA (PMID 25510870)
- [2,4,4'-trichlorobiphenyl co-treated with the compound co-treated with 2,4,5,2',5'-pentachlorobiphenyl co-treated with 2,2',3',4,4',5-hexachlorobiphenyl co-treated with 2,4,5,2',4',5'-hexachlorobiphenyl co-treated with PCB 180] results in increased expression of KLRA15 mRNA (PMID 25510870)
- [2,4,4'-trichlorobiphenyl co-treated with the compound co-treated with 2,4,5,2',5'-pentachlorobiphenyl co-treated with 2,2',3',4,4',5-hexachlorobiphenyl co-treated with 2,4,5,2',4',5'-hexachlorobiphenyl co-treated with PCB 180] results in increased expression of KLRA16 mRNA (PMID 25510870)
- [2,4,4'-trichlorobiphenyl co-treated with the compound co-treated with 2,4,5,2',5'-pentachlorobiphenyl co-treated with 2,2',3',4,4',5-hexachlorobiphenyl co-treated with 2,4,5,2',4',5'-hexachlorobiphenyl co-treated with PCB 180] results in increased expression of KLRA22 mRNA (PMID 25510870)
- [2,4,4'-trichlorobiphenyl co-treated with the compound co-treated with 2,4,5,2',5'-pentachlorobiphenyl co-treated with 2,2',3',4,4',5-hexachlorobiphenyl co-treated with 2,4,5,2',4',5'-hexachlorobiphenyl co-treated with PCB 180] results in increased expression of KLRA23 mRNA (PMID 25510870)
- [2,4,4'-trichlorobiphenyl co-treated with the compound co-treated with 2,4,5,2',5'-pentachlorobiphenyl co-treated with 2,2',3',4,4',5-hexachlorobiphenyl co-treated with 2,4,5,2',4',5'-hexachlorobiphenyl co-treated with PCB 180] results in increased expression of KLRA7 mRNA (PMID 25510870)
- [2,4,4'-trichlorobiphenyl co-treated with the compound co-treated with 2,4,5,2',5'-pentachlorobiphenyl co-treated with 2,2',3',4,4',5-hexachlorobiphenyl co-treated with 2,4,5,2',4',5'-hexachlorobiphenyl co-treated with PCB 180] results in decreased expression of KNDC1 mRNA (PMID 25510870)
- [2,4,4'-trichlorobiphenyl co-treated with the compound co-treated with 2,4,5,2',5'-pentachlorobiphenyl co-treated with 2,2',3',4,4',5-hexachlorobiphenyl co-treated with 2,4,5,2',4',5'-hexachlorobiphenyl co-treated with PCB 180] results in increased expression of KNSTRN mRNA (PMID 25510870)
- [2,4,4'-trichlorobiphenyl co-treated with the compound co-treated with 2,4,5,2',5'-pentachlorobiphenyl co-treated with 2,2',3',4,4',5-hexachlorobiphenyl co-treated with 2,4,5,2',4',5'-hexachlorobiphenyl co-treated with PCB 180] results in increased expression of KNTC1 mRNA (PMID 25510870)
- [2,4,4'-trichlorobiphenyl co-treated with the compound co-treated with 2,4,5,2',5'-pentachlorobiphenyl co-treated with 2,2',3',4,4',5-hexachlorobiphenyl co-treated with 2,4,5,2',4',5'-hexachlorobiphenyl co-treated with PCB 180] results in increased expression of KPNA2 mRNA (PMID 25510870)
- [2,4,4'-trichlorobiphenyl co-treated with the compound co-treated with 2,4,5,2',5'-pentachlorobiphenyl co-treated with 2,2',3',4,4',5-hexachlorobiphenyl co-treated with 2,4,5,2',4',5'-hexachlorobiphenyl co-treated with PCB 180] results in decreased expression of KRT71 mRNA (PMID 25510870)
- [2,4,4'-trichlorobiphenyl co-treated with the compound co-treated with 2,4,5,2',5'-pentachlorobiphenyl co-treated with 2,2',3',4,4',5-hexachlorobiphenyl co-treated with 2,4,5,2',4',5'-hexachlorobiphenyl co-treated with PCB 180] results in decreased expression of KRT78 mRNA (PMID 25510870)
- [2,4,4'-trichlorobiphenyl co-treated with the compound co-treated with 2,4,5,2',5'-pentachlorobiphenyl co-treated with 2,2',3',4,4',5-hexachlorobiphenyl co-treated with 2,4,5,2',4',5'-hexachlorobiphenyl co-treated with PCB 180] results in decreased expression of KRT85 mRNA (PMID 25510870)
- [2,4,4'-trichlorobiphenyl co-treated with the compound co-treated with 2,4,5,2',5'-pentachlorobiphenyl co-treated with 2,2',3',4,4',5-hexachlorobiphenyl co-treated with 2,4,5,2',4',5'-hexachlorobiphenyl co-treated with PCB 180] results in decreased expression of KRTAP19-4 mRNA (PMID 25510870)
- [2,4,4'-trichlorobiphenyl co-treated with the compound co-treated with 2,4,5,2',5'-pentachlorobiphenyl co-treated with 2,2',3',4,4',5-hexachlorobiphenyl co-treated with 2,4,5,2',4',5'-hexachlorobiphenyl co-treated with PCB 180] results in decreased expression of KSR2 mRNA (PMID 25510870)
- [2,4,4'-trichlorobiphenyl co-treated with the compound co-treated with 2,4,5,2',5'-pentachlorobiphenyl co-treated with 2,2',3',4,4',5-hexachlorobiphenyl co-treated with 2,4,5,2',4',5'-hexachlorobiphenyl co-treated with PCB 180] results in increased expression of L1TD1 mRNA (PMID 25510870)
- [2,4,4'-trichlorobiphenyl co-treated with the compound co-treated with 2,4,5,2',5'-pentachlorobiphenyl co-treated with 2,2',3',4,4',5-hexachlorobiphenyl co-treated with 2,4,5,2',4',5'-hexachlorobiphenyl co-treated with PCB 180] results in increased expression of L3MBTL4 mRNA (PMID 25510870)
- [2,4,4'-trichlorobiphenyl co-treated with the compound co-treated with 2,4,5,2',5'-pentachlorobiphenyl co-treated with 2,2',3',4,4',5-hexachlorobiphenyl co-treated with 2,4,5,2',4',5'-hexachlorobiphenyl co-treated with PCB 180] results in decreased expression of LANCL3 mRNA (PMID 25510870)
- [2,4,4'-trichlorobiphenyl co-treated with the compound co-treated with 2,4,5,2',5'-pentachlorobiphenyl co-treated with 2,2',3',4,4',5-hexachlorobiphenyl co-treated with 2,4,5,2',4',5'-hexachlorobiphenyl co-treated with PCB 180] results in increased expression of LARP7 mRNA (PMID 25510870)
- [2,4,4'-trichlorobiphenyl co-treated with the compound co-treated with 2,4,5,2',5'-pentachlorobiphenyl co-treated with 2,2',3',4,4',5-hexachlorobiphenyl co-treated with 2,4,5,2',4',5'-hexachlorobiphenyl co-treated with PCB 180] results in increased expression of LBR mRNA (PMID 25510870)
- [2,4,4'-trichlorobiphenyl co-treated with the compound co-treated with 2,4,5,2',5'-pentachlorobiphenyl co-treated with 2,2',3',4,4',5-hexachlorobiphenyl co-treated with 2,4,5,2',4',5'-hexachlorobiphenyl co-treated with PCB 180] results in increased expression of LCA5 mRNA (PMID 25510870)
- [2,4,4'-trichlorobiphenyl co-treated with the compound co-treated with 2,4,5,2',5'-pentachlorobiphenyl co-treated with 2,2',3',4,4',5-hexachlorobiphenyl co-treated with 2,4,5,2',4',5'-hexachlorobiphenyl co-treated with PCB 180] results in decreased expression of LCE1L mRNA (PMID 25510870)
- [2,4,4'-trichlorobiphenyl co-treated with the compound co-treated with 2,4,5,2',5'-pentachlorobiphenyl co-treated with 2,2',3',4,4',5-hexachlorobiphenyl co-treated with 2,4,5,2',4',5'-hexachlorobiphenyl co-treated with PCB 180] results in decreased expression of LCN12 mRNA (PMID 25510870)
- [2,4,4'-trichlorobiphenyl co-treated with the compound co-treated with 2,4,5,2',5'-pentachlorobiphenyl co-treated with 2,2',3',4,4',5-hexachlorobiphenyl co-treated with 2,4,5,2',4',5'-hexachlorobiphenyl co-treated with PCB 180] results in decreased expression of LDB3 mRNA (PMID 25510870)
- [2,4,4'-trichlorobiphenyl co-treated with the compound co-treated with 2,4,5,2',5'-pentachlorobiphenyl co-treated with 2,2',3',4,4',5-hexachlorobiphenyl co-treated with 2,4,5,2',4',5'-hexachlorobiphenyl co-treated with PCB 180] results in increased expression of LEF1 mRNA (PMID 25510870)
- [2,4,4'-trichlorobiphenyl co-treated with the compound co-treated with 2,4,5,2',5'-pentachlorobiphenyl co-treated with 2,2',3',4,4',5-hexachlorobiphenyl co-treated with 2,4,5,2',4',5'-hexachlorobiphenyl co-treated with PCB 180] results in decreased expression of LEPR mRNA (PMID 25510870)
- [2,4,4'-trichlorobiphenyl co-treated with the compound co-treated with 2,4,5,2',5'-pentachlorobiphenyl co-treated with 2,2',3',4,4',5-hexachlorobiphenyl co-treated with 2,4,5,2',4',5'-hexachlorobiphenyl co-treated with PCB 180] results in decreased expression of LGR6 mRNA (PMID 25510870)
- [2,4,4'-trichlorobiphenyl co-treated with the compound co-treated with 2,4,5,2',5'-pentachlorobiphenyl co-treated with 2,2',3',4,4',5-hexachlorobiphenyl co-treated with 2,4,5,2',4',5'-hexachlorobiphenyl co-treated with PCB 180] results in increased expression of LHX1 mRNA (PMID 25510870)
- [2,4,4'-trichlorobiphenyl co-treated with the compound co-treated with 2,4,5,2',5'-pentachlorobiphenyl co-treated with 2,2',3',4,4',5-hexachlorobiphenyl co-treated with 2,4,5,2',4',5'-hexachlorobiphenyl co-treated with PCB 180] results in increased expression of LIAS mRNA (PMID 25510870)
- [2,4,4'-trichlorobiphenyl co-treated with the compound co-treated with 2,4,5,2',5'-pentachlorobiphenyl co-treated with 2,2',3',4,4',5-hexachlorobiphenyl co-treated with 2,4,5,2',4',5'-hexachlorobiphenyl co-treated with PCB 180] results in increased expression of LILRA6 mRNA (PMID 25510870)
- [2,4,4'-trichlorobiphenyl co-treated with the compound co-treated with 2,4,5,2',5'-pentachlorobiphenyl co-treated with 2,2',3',4,4',5-hexachlorobiphenyl co-treated with 2,4,5,2',4',5'-hexachlorobiphenyl co-treated with PCB 180] results in decreased expression of LIN7A mRNA (PMID 25510870)
- [2,4,4'-trichlorobiphenyl co-treated with the compound co-treated with 2,4,5,2',5'-pentachlorobiphenyl co-treated with 2,2',3',4,4',5-hexachlorobiphenyl co-treated with 2,4,5,2',4',5'-hexachlorobiphenyl co-treated with PCB 180] results in decreased expression of LIN7B mRNA (PMID 25510870)
- [2,4,4'-trichlorobiphenyl co-treated with the compound co-treated with 2,4,5,2',5'-pentachlorobiphenyl co-treated with 2,2',3',4,4',5-hexachlorobiphenyl co-treated with 2,4,5,2',4',5'-hexachlorobiphenyl co-treated with PCB 180] results in decreased expression of LMBRD2 mRNA (PMID 25510870)
- [2,4,4'-trichlorobiphenyl co-treated with the compound co-treated with 2,4,5,2',5'-pentachlorobiphenyl co-treated with 2,2',3',4,4',5-hexachlorobiphenyl co-treated with 2,4,5,2',4',5'-hexachlorobiphenyl co-treated with PCB 180] results in increased expression of LMNB1 mRNA (PMID 25510870)
- [2,4,4'-trichlorobiphenyl co-treated with the compound co-treated with 2,4,5,2',5'-pentachlorobiphenyl co-treated with 2,2',3',4,4',5-hexachlorobiphenyl co-treated with 2,4,5,2',4',5'-hexachlorobiphenyl co-treated with PCB 180] results in decreased expression of LMNTD2 mRNA (PMID 25510870)
- [2,4,4'-trichlorobiphenyl co-treated with the compound co-treated with 2,4,5,2',5'-pentachlorobiphenyl co-treated with 2,2',3',4,4',5-hexachlorobiphenyl co-treated with 2,4,5,2',4',5'-hexachlorobiphenyl co-treated with PCB 180] results in decreased expression of LOXHD1 mRNA (PMID 25510870)
- [2,4,4'-trichlorobiphenyl co-treated with the compound co-treated with 2,4,5,2',5'-pentachlorobiphenyl co-treated with 2,2',3',4,4',5-hexachlorobiphenyl co-treated with 2,4,5,2',4',5'-hexachlorobiphenyl co-treated with PCB 180] results in increased expression of LPAR2 mRNA (PMID 25510870)
- [2,4,4'-trichlorobiphenyl co-treated with the compound co-treated with 2,4,5,2',5'-pentachlorobiphenyl co-treated with 2,2',3',4,4',5-hexachlorobiphenyl co-treated with 2,4,5,2',4',5'-hexachlorobiphenyl co-treated with PCB 180] affects the expression of LRBA mRNA (PMID 25510870)
- [2,4,4'-trichlorobiphenyl co-treated with the compound co-treated with 2,4,5,2',5'-pentachlorobiphenyl co-treated with 2,2',3',4,4',5-hexachlorobiphenyl co-treated with 2,4,5,2',4',5'-hexachlorobiphenyl co-treated with PCB 180] results in decreased expression of LRRC26 mRNA (PMID 25510870)
- [2,4,4'-trichlorobiphenyl co-treated with the compound co-treated with 2,4,5,2',5'-pentachlorobiphenyl co-treated with 2,2',3',4,4',5-hexachlorobiphenyl co-treated with 2,4,5,2',4',5'-hexachlorobiphenyl co-treated with PCB 180] results in decreased expression of LRRC34 mRNA (PMID 25510870)
- [2,4,4'-trichlorobiphenyl co-treated with the compound co-treated with 2,4,5,2',5'-pentachlorobiphenyl co-treated with 2,2',3',4,4',5-hexachlorobiphenyl co-treated with 2,4,5,2',4',5'-hexachlorobiphenyl co-treated with PCB 180] results in decreased expression of LRRC37A mRNA (PMID 25510870)
- [2,4,4'-trichlorobiphenyl co-treated with the compound co-treated with 2,4,5,2',5'-pentachlorobiphenyl co-treated with 2,2',3',4,4',5-hexachlorobiphenyl co-treated with 2,4,5,2',4',5'-hexachlorobiphenyl co-treated with PCB 180] results in increased expression of LRRC55 mRNA (PMID 25510870)
- [2,4,4'-trichlorobiphenyl co-treated with the compound co-treated with 2,4,5,2',5'-pentachlorobiphenyl co-treated with 2,2',3',4,4',5-hexachlorobiphenyl co-treated with 2,4,5,2',4',5'-hexachlorobiphenyl co-treated with PCB 180] results in increased expression of LRRC72 mRNA (PMID 25510870)
- [2,4,4'-trichlorobiphenyl co-treated with the compound co-treated with 2,4,5,2',5'-pentachlorobiphenyl co-treated with 2,2',3',4,4',5-hexachlorobiphenyl co-treated with 2,4,5,2',4',5'-hexachlorobiphenyl co-treated with PCB 180] results in increased expression of LRRN3 mRNA (PMID 25510870)
- [2,4,4'-trichlorobiphenyl co-treated with the compound co-treated with 2,4,5,2',5'-pentachlorobiphenyl co-treated with 2,2',3',4,4',5-hexachlorobiphenyl co-treated with 2,4,5,2',4',5'-hexachlorobiphenyl co-treated with PCB 180] results in decreased expression of LRRTM3 mRNA (PMID 25510870)
- [2,4,4'-trichlorobiphenyl co-treated with the compound co-treated with 2,4,5,2',5'-pentachlorobiphenyl co-treated with 2,2',3',4,4',5-hexachlorobiphenyl co-treated with 2,4,5,2',4',5'-hexachlorobiphenyl co-treated with PCB 180] results in decreased expression of LTA mRNA (PMID 25510870)
- [2,4,4'-trichlorobiphenyl co-treated with the compound co-treated with 2,4,5,2',5'-pentachlorobiphenyl co-treated with 2,2',3',4,4',5-hexachlorobiphenyl co-treated with 2,4,5,2',4',5'-hexachlorobiphenyl co-treated with PCB 180] results in increased expression of LTN1 mRNA (PMID 25510870)
- [2,4,4'-trichlorobiphenyl co-treated with the compound co-treated with 2,4,5,2',5'-pentachlorobiphenyl co-treated with 2,2',3',4,4',5-hexachlorobiphenyl co-treated with 2,4,5,2',4',5'-hexachlorobiphenyl co-treated with PCB 180] results in decreased expression of LURAP1 mRNA (PMID 25510870)
- [2,4,4'-trichlorobiphenyl co-treated with the compound co-treated with 2,4,5,2',5'-pentachlorobiphenyl co-treated with 2,2',3',4,4',5-hexachlorobiphenyl co-treated with 2,4,5,2',4',5'-hexachlorobiphenyl co-treated with PCB 180] results in increased expression of LURAP1L mRNA (PMID 25510870)
- [2,4,4'-trichlorobiphenyl co-treated with the compound co-treated with 2,4,5,2',5'-pentachlorobiphenyl co-treated with 2,2',3',4,4',5-hexachlorobiphenyl co-treated with 2,4,5,2',4',5'-hexachlorobiphenyl co-treated with PCB 180] results in decreased expression of LYNX1 mRNA (PMID 25510870)
- [2,4,4'-trichlorobiphenyl co-treated with the compound co-treated with 2,4,5,2',5'-pentachlorobiphenyl co-treated with 2,2',3',4,4',5-hexachlorobiphenyl co-treated with 2,4,5,2',4',5'-hexachlorobiphenyl co-treated with PCB 180] results in decreased expression of LYPD1 mRNA (PMID 25510870)
- [2,4,4'-trichlorobiphenyl co-treated with the compound co-treated with 2,4,5,2',5'-pentachlorobiphenyl co-treated with 2,2',3',4,4',5-hexachlorobiphenyl co-treated with 2,4,5,2',4',5'-hexachlorobiphenyl co-treated with PCB 180] results in increased expression of MAB21L1 mRNA (PMID 25510870)
- [2,4,4'-trichlorobiphenyl co-treated with the compound co-treated with 2,4,5,2',5'-pentachlorobiphenyl co-treated with 2,2',3',4,4',5-hexachlorobiphenyl co-treated with 2,4,5,2',4',5'-hexachlorobiphenyl co-treated with PCB 180] results in increased expression of MAB21L2 mRNA (PMID 25510870)
- [2,4,4'-trichlorobiphenyl co-treated with the compound co-treated with 2,4,5,2',5'-pentachlorobiphenyl co-treated with 2,2',3',4,4',5-hexachlorobiphenyl co-treated with 2,4,5,2',4',5'-hexachlorobiphenyl co-treated with PCB 180] results in decreased expression of MACROD1 mRNA (PMID 25510870)
- [2,4,4'-trichlorobiphenyl co-treated with the compound co-treated with 2,4,5,2',5'-pentachlorobiphenyl co-treated with 2,2',3',4,4',5-hexachlorobiphenyl co-treated with 2,4,5,2',4',5'-hexachlorobiphenyl co-treated with PCB 180] results in decreased expression of MACROD2 mRNA (PMID 25510870)
- [2,4,4'-trichlorobiphenyl co-treated with the compound co-treated with 2,4,5,2',5'-pentachlorobiphenyl co-treated with 2,2',3',4,4',5-hexachlorobiphenyl co-treated with 2,4,5,2',4',5'-hexachlorobiphenyl co-treated with PCB 180] results in increased expression of MAD2L1 mRNA (PMID 25510870)
- [2,4,4'-trichlorobiphenyl co-treated with the compound co-treated with 2,4,5,2',5'-pentachlorobiphenyl co-treated with 2,2',3',4,4',5-hexachlorobiphenyl co-treated with 2,4,5,2',4',5'-hexachlorobiphenyl co-treated with PCB 180] results in increased expression of MAGEB16 mRNA (PMID 25510870)
- [2,4,4'-trichlorobiphenyl co-treated with the compound co-treated with 2,4,5,2',5'-pentachlorobiphenyl co-treated with 2,2',3',4,4',5-hexachlorobiphenyl co-treated with 2,4,5,2',4',5'-hexachlorobiphenyl co-treated with PCB 180] results in increased expression of MAGI1 mRNA (PMID 25510870)
- [2,4,4'-trichlorobiphenyl co-treated with the compound co-treated with 2,4,5,2',5'-pentachlorobiphenyl co-treated with 2,2',3',4,4',5-hexachlorobiphenyl co-treated with 2,4,5,2',4',5'-hexachlorobiphenyl co-treated with PCB 180] results in increased expression of MAGIX mRNA (PMID 25510870)
- [2,4,4'-trichlorobiphenyl co-treated with the compound co-treated with 2,4,5,2',5'-pentachlorobiphenyl co-treated with 2,2',3',4,4',5-hexachlorobiphenyl co-treated with 2,4,5,2',4',5'-hexachlorobiphenyl co-treated with PCB 180] results in decreased expression of MAL2 mRNA (PMID 25510870)
- [2,4,4'-trichlorobiphenyl co-treated with the compound co-treated with 2,4,5,2',5'-pentachlorobiphenyl co-treated with 2,2',3',4,4',5-hexachlorobiphenyl co-treated with 2,4,5,2',4',5'-hexachlorobiphenyl co-treated with PCB 180] results in increased expression of MAMSTR mRNA (PMID 25510870)
- [2,4,4'-trichlorobiphenyl co-treated with the compound co-treated with 2,4,5,2',5'-pentachlorobiphenyl co-treated with 2,2',3',4,4',5-hexachlorobiphenyl co-treated with 2,4,5,2',4',5'-hexachlorobiphenyl co-treated with PCB 180] results in decreased expression of MAN1A mRNA (PMID 25510870)
- [2,4,4'-trichlorobiphenyl co-treated with the compound co-treated with 2,4,5,2',5'-pentachlorobiphenyl co-treated with 2,2',3',4,4',5-hexachlorobiphenyl co-treated with 2,4,5,2',4',5'-hexachlorobiphenyl co-treated with PCB 180] results in increased expression of MANBAL mRNA (PMID 25510870)
- [2,4,4'-trichlorobiphenyl co-treated with the compound co-treated with 2,4,5,2',5'-pentachlorobiphenyl co-treated with 2,2',3',4,4',5-hexachlorobiphenyl co-treated with 2,4,5,2',4',5'-hexachlorobiphenyl co-treated with PCB 180] results in increased expression of MAP1B mRNA (PMID 25510870)
- [2,4,4'-trichlorobiphenyl co-treated with the compound co-treated with 2,4,5,2',5'-pentachlorobiphenyl co-treated with 2,2',3',4,4',5-hexachlorobiphenyl co-treated with 2,4,5,2',4',5'-hexachlorobiphenyl co-treated with PCB 180] results in increased expression of MAP3K1 mRNA (PMID 25510870)
- [2,4,4'-trichlorobiphenyl co-treated with the compound co-treated with 2,4,5,2',5'-pentachlorobiphenyl co-treated with 2,2',3',4,4',5-hexachlorobiphenyl co-treated with 2,4,5,2',4',5'-hexachlorobiphenyl co-treated with PCB 180] results in increased expression of MAP6 mRNA (PMID 25510870)
- [2,4,4'-trichlorobiphenyl co-treated with the compound co-treated with 2,4,5,2',5'-pentachlorobiphenyl co-treated with 2,2',3',4,4',5-hexachlorobiphenyl co-treated with 2,4,5,2',4',5'-hexachlorobiphenyl co-treated with PCB 180] results in decreased expression of MAP7 mRNA (PMID 25510870)
- [2,4,4'-trichlorobiphenyl co-treated with the compound co-treated with 2,4,5,2',5'-pentachlorobiphenyl co-treated with 2,2',3',4,4',5-hexachlorobiphenyl co-treated with 2,4,5,2',4',5'-hexachlorobiphenyl co-treated with PCB 180] results in decreased expression of MAP7D2 mRNA (PMID 25510870)
- [2,4,4'-trichlorobiphenyl co-treated with the compound co-treated with 2,4,5,2',5'-pentachlorobiphenyl co-treated with 2,2',3',4,4',5-hexachlorobiphenyl co-treated with 2,4,5,2',4',5'-hexachlorobiphenyl co-treated with PCB 180] results in increased expression of MAP7D3 mRNA (PMID 25510870)
- [2,4,4'-trichlorobiphenyl co-treated with the compound co-treated with 2,4,5,2',5'-pentachlorobiphenyl co-treated with 2,2',3',4,4',5-hexachlorobiphenyl co-treated with 2,4,5,2',4',5'-hexachlorobiphenyl co-treated with PCB 180] results in increased expression of MARCHF5 mRNA (PMID 25510870)
- [2,4,4'-trichlorobiphenyl co-treated with the compound co-treated with 2,4,5,2',5'-pentachlorobiphenyl co-treated with 2,2',3',4,4',5-hexachlorobiphenyl co-treated with 2,4,5,2',4',5'-hexachlorobiphenyl co-treated with PCB 180] results in decreased expression of MAS1 mRNA (PMID 25510870)
- [2,4,4'-trichlorobiphenyl co-treated with the compound co-treated with 2,4,5,2',5'-pentachlorobiphenyl co-treated with 2,2',3',4,4',5-hexachlorobiphenyl co-treated with 2,4,5,2',4',5'-hexachlorobiphenyl co-treated with PCB 180] results in increased expression of MASP2 mRNA (PMID 25510870)
- [2,4,4'-trichlorobiphenyl co-treated with the compound co-treated with 2,4,5,2',5'-pentachlorobiphenyl co-treated with 2,2',3',4,4',5-hexachlorobiphenyl co-treated with 2,4,5,2',4',5'-hexachlorobiphenyl co-treated with PCB 180] results in increased expression of MBNL3 mRNA (PMID 25510870)
- [2,4,4'-trichlorobiphenyl co-treated with the compound co-treated with 2,4,5,2',5'-pentachlorobiphenyl co-treated with 2,2',3',4,4',5-hexachlorobiphenyl co-treated with 2,4,5,2',4',5'-hexachlorobiphenyl co-treated with PCB 180] results in increased expression of MBOAT4 mRNA (PMID 25510870)
- [2,4,4'-trichlorobiphenyl co-treated with the compound co-treated with 2,4,5,2',5'-pentachlorobiphenyl co-treated with 2,2',3',4,4',5-hexachlorobiphenyl co-treated with 2,4,5,2',4',5'-hexachlorobiphenyl co-treated with PCB 180] results in increased expression of MBTD1 mRNA (PMID 25510870)
- [2,4,4'-trichlorobiphenyl co-treated with the compound co-treated with 2,4,5,2',5'-pentachlorobiphenyl co-treated with 2,2',3',4,4',5-hexachlorobiphenyl co-treated with 2,4,5,2',4',5'-hexachlorobiphenyl co-treated with PCB 180] results in decreased expression of MCF2L mRNA (PMID 25510870)
- [2,4,4'-trichlorobiphenyl co-treated with the compound co-treated with 2,4,5,2',5'-pentachlorobiphenyl co-treated with 2,2',3',4,4',5-hexachlorobiphenyl co-treated with 2,4,5,2',4',5'-hexachlorobiphenyl co-treated with PCB 180] results in increased expression of MCM10 mRNA (PMID 25510870)
- [2,4,4'-trichlorobiphenyl co-treated with the compound co-treated with 2,4,5,2',5'-pentachlorobiphenyl co-treated with 2,2',3',4,4',5-hexachlorobiphenyl co-treated with 2,4,5,2',4',5'-hexachlorobiphenyl co-treated with PCB 180] results in increased expression of MCM2 mRNA (PMID 25510870)
- [2,4,4'-trichlorobiphenyl co-treated with the compound co-treated with 2,4,5,2',5'-pentachlorobiphenyl co-treated with 2,2',3',4,4',5-hexachlorobiphenyl co-treated with 2,4,5,2',4',5'-hexachlorobiphenyl co-treated with PCB 180] results in increased expression of MCM3 mRNA (PMID 25510870)
- [2,4,4'-trichlorobiphenyl co-treated with the compound co-treated with 2,4,5,2',5'-pentachlorobiphenyl co-treated with 2,2',3',4,4',5-hexachlorobiphenyl co-treated with 2,4,5,2',4',5'-hexachlorobiphenyl co-treated with PCB 180] results in increased expression of MCM4 mRNA (PMID 25510870)
- [2,4,4'-trichlorobiphenyl co-treated with the compound co-treated with 2,4,5,2',5'-pentachlorobiphenyl co-treated with 2,2',3',4,4',5-hexachlorobiphenyl co-treated with 2,4,5,2',4',5'-hexachlorobiphenyl co-treated with PCB 180] results in increased expression of MCM5 mRNA (PMID 25510870)
- [2,4,4'-trichlorobiphenyl co-treated with the compound co-treated with 2,4,5,2',5'-pentachlorobiphenyl co-treated with 2,2',3',4,4',5-hexachlorobiphenyl co-treated with 2,4,5,2',4',5'-hexachlorobiphenyl co-treated with PCB 180] results in increased expression of MCM6 mRNA (PMID 25510870)
- [2,4,4'-trichlorobiphenyl co-treated with the compound co-treated with 2,4,5,2',5'-pentachlorobiphenyl co-treated with 2,2',3',4,4',5-hexachlorobiphenyl co-treated with 2,4,5,2',4',5'-hexachlorobiphenyl co-treated with PCB 180] results in decreased expression of MCPT4 mRNA (PMID 25510870)

Compound: 2,5,2',5'-tetrachlorobiphenyl (MeSH C009407)
